MNXR136135: L-amino acid ligase (ala-his)

Reaction: L-alanine + L-histidine + ATP = L-alanyl-L-histidine + H(+) + ADP + phosphate
Mass and charge balanced.

The same reaction in each source database:
- ModelSEED rxn09931 (L-amino acid ligase (ala-his); LAAL40): ATP + L-Alanine + L-Histidine = ADP + Phosphate + H+ + Ala-His
